Reaction: PMF (MNXM01) [side 1] + Prolyl-Lysyl-Proline (MNXM744859) [side 1] = PMF (MNXM01) [side 2] + Prolyl-Lysyl-Proline (MNXM744859) [side 2]
Mass and charge balanced. Transport between compartments.

The same reaction in each source database:
- BiGG: H+ [cytosol] + Prolyl-Lysyl-Proline [cytosol] = H+ [extracellular] + Prolyl-Lysyl-Proline [extracellular]
- VMH: h [extracellular] + Prolyl-Lysyl-Proline [extracellular] => h [cytosol] + Prolyl-Lysyl-Proline [cytosol]

Names: Transport of ProLysPro, Extracellular

Source identifiers: BiGG PROLYSPROt, VMH PROLYSPROt
MetaNetX MNXR162350
